A drug group

Class:
- Neuropsychiatric agent
- DG03200  Antipsychotic agent

Name of this drug group: Phenothiazine antipsychotics
KEGG drug group DG01905

Members:
- Chlorpromazine
- D00270  Chlorpromazine (USP/INN)
- D00789  Chlorpromazine hydrochloride (JP19/USP)  <JP/US>
- D03274  Chlorpromazine hibenzate (JAN)
- D04034  Chlorpromazine phenolphthalinate (JAN)  <JP>
- D09819  Chlorpromazine tannate (JAN)
- Levomepromazine
- D00403  Methotrimeprazine (USP); Levomepromazine (USAN/INN)
- D01520  Levomepromazine hydrochloride (JAN/USAN)
- D02248  Levomepromazine maleate (JP19/USAN)  <JP>
- Promazine
- D08430  Promazine (INN)
- D00797  Promazine hydrochloride (USP)
- Acepromazine
- D07065  Acepromazine (INN)
- D02604  Acepromazine maleate (USP)
- Triflupromazine
- D00390  Triflupromazine (USP/INN)
- D00800  Triflupromazine hydrochloride (JAN/USP)
- Cyamemazine
- D07307  Cyamemazine (INN)
- D07756  Cyamemazine tartrate
- Chlorproethazine
- D07308  Chlorproethazine (INN)
- D07685  Chlorproethazine hydrochloride
- D07865  Dixyrazine
- Fluphenazine
- D07977  Fluphenazine (INN)
- D00791  Fluphenazine hydrochloride (JAN/USP)  <US>
- D00792  Fluphenazine enanthate (JP19/USP)
- D00793  Fluphenazine decanoate (JAN/USP)  <JP/US>
- D02163  Fluphenazine maleate (JAN)  <JP>
- Perphenazine
- D00503  Perphenazine (JP19/USP/INN)  <JP/US>
- D02037  Perphenazine maleate (JP19)  <JP>
- D04038  Perphenazine fendizoate (JAN)  <JP>
- D04965  Perphenazine hydrochloride  <JP>
- D08341  Perphenazine decanoate
- D08342  Perphenazine enantate
- Prochlorperazine
- D00493  Prochlorperazine (JAN/USP/INN)  <US>
- D00479  Prochlorperazine maleate (JP19/USP)  <JP/US>
- D02022  Prochlorperazine mesilate (JAN)  <JP>
- D02609  Prochlorperazine edisylate (USP)  <US>
- D09216  Thiopropazate (INN)
- Trifluoperazine
- D08636  Trifluoperazine (INN)
- D00799  Trifluoperazine hydrochloride (JAN/USP)  <US>
- D01448  Trifluoperazine maleate (JAN)
- Acetophenazine
- C06807  Acetophenazine
- D00788  Acetophenazine maleate (USAN)
- Thioproperazine
- D08585  Thioproperazine (INN)
- D01447  Thioproperazine mesilate (JAN)
- Butaperazine
- D02642  Butaperazine (USAN)
- D02643  Butaperazine maleate (USAN)
- Perazine
- D01412  Perazine maleate (JAN)
- D01860  Perazine dimalonate (JAN)
- D02608  Perazine fendizoate (JAN)
- D01485  Propericiazine (JAN)  <JP>
- Thioridazine
- D00373  Thioridazine (USP/INN)
- D00798  Thioridazine hydrochloride (JP19/USP)  <US>
- Mesoridazine
- D02671  Mesoridazine (USAN/INN)
- D00795  Mesoridazine besylate (USP)
- Pipotiazine
- D08385  Pipotiazine (INN)
- D02680  Pipotiazine palmitate (USAN)
- Thiethylperazine
- D02354  Thiethylperazine (USAN/INN)
- D01130  Thiethylperazine maleate (JAN/USP)
- D02610  Thiethylperazine malate (JAN)
- D02605  Methoxypromazine maleate
- D02607  Mepazine acetate
- D02644  Carphenazine maleate (USAN)
- D02653  Cyclophenazine hydrochloride (USAN)
- D02679  Piperacetazine (USAN/INN)
